MNXR160789: Phosphatidylinositol 4-kinase (16:1(9Z)/20:5(5Z,8Z,11Z,14Z,17Z))

Reaction: Phosphatidylinositol(16:1(9Z)/20:5(5Z,8Z,11Z,14Z,17Z)) (MNXM1093615) + ATP (MNXM3) = 1-Phosphatidyl-1D-myo-inositol 4-phosphate(16:1(9Z)/20:5(5Z,8Z,11Z,14Z,17Z)) (MNXM1093671) + ADP (MNXM40333)
Not balanced or not checked.
Compounds:
- Phosphatidylinositol(16:1(9Z)/20:5(5Z,8Z,11Z,14Z,17Z)) (MNXM1093615; biggM:pail1619Z205n3)
- ATP (MNXM3; chebi:30616), C10H12N5O13P3, charge -4, SMILES NC1=NC=NC2=C1N=CN2[C@@H]1O[C@H](COP(=O)([O-])OP(=O)([O-])OP(=O)([O-])[O-])[C@@H](O)[C@H]1O
- 1-Phosphatidyl-1D-myo-inositol 4-phosphate(16:1(9Z)/20:5(5Z,8Z,11Z,14Z,17Z)) (MNXM1093671; biggM:pail4p1619Z205n3)
- ADP (MNXM40333; chebi:456216), C10H12N5O10P2, charge -3, SMILES NC1=NC=NC2=C1N=CN2[C@@H]1O[C@H](COP(=O)([O-])OP(=O)([O-])[O-])[C@@H](O)[C@H]1O

The same reaction in each source database:
- BiGG PIP4K_HDE_EPA_c (Phosphatidylinositol 4-kinase (16:1(9Z)/20:5(5Z,8Z,11Z,14Z,17Z))): ADP C10H12N5O10P2 + H+ + 1-Phosphatidyl-1D-myo-inositol 4-phosphate(16:1(9Z)/20:5(5Z,8Z,11Z,14Z,17Z)) = ATP C10H12N5O13P3 + Phosphatidylinositol(16:1(9Z)/20:5(5Z,8Z,11Z,14Z,17Z))
